B cell lymphoma
Homo sapiens, PhosphoSitePlus disease-associated sites

Proteins with increased modification (3):
- STAT5B (signal transducer and activator of transcription 5B): S193-p increased (constitutive phosphorylation of this site was observed); PMID 22442148
- CDC37 (cell division cycle 37, HSP90 cochaperone): S13-p increased; PMID 25788269
- CSNK2B (casein kinase 2 beta): S209-p increased; PMID 25788269

Proteins with other changes (2):
- MYC (MYC proto-oncogene, bHLH transcription factor): T58-p mutation of site; PMID 10706881
- RAG2 (recombination activating 2): T490-p mutation of site; PMID 21349429
